Pathway: gluconeogenesis
Organism: Methylorubrum extorquens (strain PA1) (Methylobacterium extorquens)

Class: Carbohydrate biosynthesis

Member: Fructose-1,6-bisphosphatase class 1, gene fbp (Mext_0979), UniProt A9W1C8, EC 3.1.3.11
  beta-D-fructose 1,6-bisphosphate + H2O = beta-D-fructose 6-phosphate + phosphate [RHEA:11064]
  Cofactors: Mg(2+)
  Location: Cytoplasm
  Evidence for the pathway: by sequence model
Member: Phosphoenolpyruvate carboxykinase (ATP), gene pckA (Mext_1639), UniProt A9W382, EC 4.1.1.49
  oxaloacetate + ATP = phosphoenolpyruvate + ADP + CO2 [RHEA:18617]
  Cofactors: Mn(2+)
  Location: Cytoplasm
  Function: Involved in the gluconeogenesis. Catalyzes the conversion of oxaloacetate (OAA) to phosphoenolpyruvate (PEP) through direct phosphoryl transfer between the nucleoside triphosphate and OAA.
  Evidence for the pathway: by sequence model
